Lipopolysaccharide biosynthesis in Pseudomonas putida (strain W619)

Class: Bacterial outer membrane biogenesis

Member: 2-dehydro-3-deoxyphosphooctonate aldolase, gene kdsA (PputW619_1422), UniProt B1J5Q5, EC 2.5.1.55
  D-arabinose 5-phosphate + phosphoenolpyruvate + H2O = 3-deoxy-alpha-D-manno-2-octulosonate-8-phosphate + phosphate [RHEA:14053]
  Location: Cytoplasm
  Evidence for the pathway: by sequence model
Member: 3-deoxy-manno-octulosonate cytidylyltransferase, gene kdsB (PputW619_1513), UniProt B1J508, EC 2.7.7.38
  3-deoxy-alpha-D-manno-oct-2-ulosonate + CTP = CMP-3-deoxy-beta-D-manno-octulosonate + diphosphate [RHEA:23448]
  Location: Cytoplasm
  Evidence for the pathway: by sequence model
